Paper: PMC5943198
Pathway figure: CoQ10 a super-vitamin: review on application and biosynthesis
